EC 2.6.1.42: branched-chain-amino-acid transaminase (BRENDA) (part 10 of 12)
Reaction: L-leucine + 2-oxoglutarate = 4-methyl-2-oxopentanoate + L-glutamate

Protein in Streptococcus mutans: ilvE (Q8DTW7) [Ruan 2012]; studied in [Santiago 2012]
Substrates and products in Streptococcus mutans: glycine + 2-oxoglutarate -> L-glutamic acid + glyoxylate [Ruan 2012]; L-isoleucine + 2-oxoglutarate <=> 3-methyl-2-oxopentanoic acid + L-glutamate [Ruan 2012]; L-leucine + 2-oxoglutarate <=> 4-methyl-2-oxopentanoic acid + L-glutamate [Ruan 2012]; L-tryptophan + 2-oxoglutarate -> L-glutamic acid + 3-indole-2-oxopropanoate [Ruan 2012]; L-valine + 2-oxoglutarate <=> 3-methyl-2-oxobutanoic acid + L-glutamate [Ruan 2012]; 2-oxoglutarate + L-isoleucine -> L-glutamate + 3-methyl-2-oxopentanoate [Santiago 2012]; 2-oxoglutarate + L-leucine -> L-glutamate + 4-methyl-2-oxopentanoate [Santiago 2012]; 2-oxoglutarate + L-valine -> L-glutamate + 3-methyl-2-oxobutanoate [Santiago 2012]
Specific activity in Streptococcus mutans: 1.74 µmol/min/mg (glycine, pH 8.0, 3°C) [Ruan 2012]; 5.23 µmol/min/mg (L-tryptophan, pH 8.0, 3°C) [Ruan 2012]; 77.03 µmol/min/mg (L-valine, pH 8.0, 3°C) [Ruan 2012]; 86.84 µmol/min/mg (L-leucine, pH 8.0, 3°C) [Ruan 2012]; 104.6 µmol/min/mg (L-isoleucine, pH 8.0, 3°C) [Ruan 2012]
Expression in Streptococcus mutans: up-regulated (upregulated under acid stress conditions) [Santiago 2012]
Subunits in Streptococcus mutans: homodimer (gel filtration) [Ruan 2012]
Molecular weight in Streptococcus mutans: 38140 Da (monomer with an additional five-amino-acid tag (GPLGS)MALDI-TOF-TOF) [Ruan 2012]
Crystal structure in Streptococcus mutans: hanging-drop vapour-diffusion method with PEG 3350 as the primary precipitant [Ruan 2012]
Cloning in Streptococcus mutans: GST-tagged protein expressed in Escherichia coli BL21(DE3) [Ruan 2012]; for complementation experiments [Santiago 2012]
Purification in Streptococcus mutans: GST-affinity chromatography, cleavage of the GST tag, anion exchange chromatography, gel filtration [Ruan 2012]
Names used in Streptococcus mutans: branched-chain aminotransferase [Ruan 2012]; branched-chain amino acid aminotransferase [Santiago 2012]

Protein in Ovis aries: BCAT2 (O97932) (sheep; BCAT2 (O97932): sheep, BCATm cDNA) [Faure 1999]; BCAT2 (O97932), BCAT1 (Q9GKM4) (sheep; BCAT2 (O97932): sheep, BCATm cDNA; BCAT1 (Q9GKM4): sheep, BCATm cDNA; BCAT1 (Q9GKM4): sheep, BCATc amino acid sequence) [Bonfils 2000]; studied in [Faure 2001]
Natural substrates and products in Ovis aries: L-isoleucine + 2-oxoglutarate <=> 3-methyl-2-oxopentanoate + L-glutamate [Faure 1999, Bonfils 2000, Faure 2001]; L-leucine + 2-oxoglutarate <=> 4-methyl-2-oxopentanoate + L-glutamate [Faure 1999, Bonfils 2000, Faure 2001]; L-valine + 2-oxoglutarate <=> 3-methyl-2-oxobutanoate + L-glutamate [Faure 1999, Bonfils 2000, Faure 2001]
Cofactors in Ovis aries: pyridoxal 5'-phosphate (BCATc) [Bonfils 2000]
Specific activity in Ovis aries: 89.81 µmol/min/mg [Faure 1999]
Localisation in Ovis aries: mitochondrion (mitochondrial matrix) [Faure 1999]; cytosol [Bonfils 2000, Faure 2001]; mitochondrion [Faure 2001]
Source tissue in Ovis aries: placenta [Faure 1999, Bonfils 2000]; skeletal muscle [Faure 1999, Bonfils 2000, Faure 2001]; brain [Bonfils 2000]; blood [Faure 2001]
Subunits in Ovis aries: dimer (2 * 41000, homodimer, SDS-PAGE) [Faure 1999]
Molecular weight in Ovis aries: 41000 Da (2 * 41000, homodimer, SDS-PAGE) [Faure 1999]; 42330 Da (BCATm, calculated from amino acid sequence) [Faure 1999]; 43070 Da (BCATc, calculated from amino acid sequence) [Bonfils 2000]
Cloning in Ovis aries: BCATm cDNA [Faure 1999]; cytosolic enzyme, cDNA [Bonfils 2000]
Names used in Ovis aries: BCATm [Faure 1999, Faure 2001]; BCATc [Faure 2001]

Protein in Thermobaculum terrenum: ilvE (D1CCW1) [Bezsudnova 2018]
Natural substrates and products in Thermobaculum terrenum: L-leucine + 2-oxoglutarate <=> 4-methyl-2-oxopentanoate + L-glutamate [Bezsudnova 2018]
Substrates and products in Thermobaculum terrenum: (R)-1-phenylethylamine + 2-oxoglutarate <=> acetophenone + L-glutamate [Bezsudnova 2018]; (R)-1-phenylethylamine + pyruvate <=> acetophenone + L-alanine ((R)-PEA) [Bezsudnova 2018]; substrate specificity, overview. The enzyme is active with (S)-amine substrates, but also with (R)-amines to a lower extent. No activity with beta-Ala and D-Ala. The enzyme is active towards (R)-PEA and not active towards (S)-PEA. Reaction mechanisms [Bezsudnova 2018]
Cofactors in Thermobaculum terrenum: pyridoxal 5'-phosphate (PLP) [Bezsudnova 2018]
KM in Thermobaculum terrenum: 10.3 mM for (R)-1-phenylethylamine (pH 9.0, 50°C, recombinant enzyme, with 2-oxogluarate) [Bezsudnova 2018]
kcat in Thermobaculum terrenum: 0.2 s-1 for (R)-1-phenylethylamine (pH 9.0, 50°C, recombinant enzyme, with 2-oxogluarate) [Bezsudnova 2018]
kcat/KM in Thermobaculum terrenum: 0.019 mM-1 s-1 for (R)-1-phenylethylamine (pH 9.0, 50°C, recombinant enzyme, with 2-oxogluarate) [Bezsudnova 2018]
Specific activity in Thermobaculum terrenum: 0.012 µmol/min/mg (purified recombinant enzyme, pH 8.0, 50°C, substrates (R)-1-phenylethylamine and pyruvate) [Bezsudnova 2018]; 0.012 µmol/min/mg (purified recombinant enzyme, pH 9.0, 50°C, substrates (R)-1-phenylethylamine and 2-oxoglutarate) [Bezsudnova 2018]; 42 µmol/min/mg (purified recombinant enzyme, pH 8.0, 40°C, substrates L-leucine and 2-oxoglutarate) [Bezsudnova 2018]
Function in Thermobaculum terrenum: evolution (the enzyme belongs to the PLP fold type IV transaminases) [Bezsudnova 2018]
pH optimum in Thermobaculum terrenum: 8 ((S)-transamination with L-leucine) [Bezsudnova 2018]; 9 ((R)-transamination with (R)-phenylethylamine) [Bezsudnova 2018]
Temperature optimum in Thermobaculum terrenum: 40 °C [Bezsudnova 2018]
Cloning in Thermobaculum terrenum: gene ilvE, recombinant expression of codon-optimized gene encoding the His6-tagged enzyme with TEV protease cleavage site in Escherichia coli strain BL21(DE3)pLys [Bezsudnova 2018]
Purification in Thermobaculum terrenum: recombinant His6-tagged enzyme from Escherichia coli strain BL21(DE3)pLys by nickel affinity chromatography, tag cleavage by TEV protease, and gel filtration, to homogeneity [Bezsudnova 2018]
Names used in Thermobaculum terrenum: BcaT [Bezsudnova 2018]; branched-chain amino acid aminotransferase [Bezsudnova 2018]; IlvE [Bezsudnova 2018]; Tter_1720 [Bezsudnova 2018]

Protein in Neurospora crassa: studied in [Collins 1973]
Natural substrates and products in Neurospora crassa: L-isoleucine + 2-oxoglutarate <=> 3-methyl-2-oxopentanoate + L-glutamate [Collins 1973]; L-leucine + 2-oxoglutarate <=> 4-methyl-2-oxopentanoate + L-glutamate (mitochondrial isoenzyme functions in the biosynthesis of L-isoleucine, L-leucine and L-valine, cytoplasmic isoenzyme functions in amino acid catabolism) [Collins 1973]; L-valine + 2-oxoglutarate <=> 3-methyl-2-oxobutanoate + L-glutamate [Collins 1973]
Substrates and products in Neurospora crassa: L-glutamate + 2-oxoglutarate <=> 2-oxoglutarate + L-glutamate (mitochondrial enzyme) [Collins 1973]; L-isoleucine + 2-oxoglutarate <=> 3-methyl-2-oxopentanoate + L-glutamate (mitochondrial enzyme) [Collins 1973]; L-leucine + 2-oxoglutarate <=> 4-methyl-2-oxopentanoate + L-glutamate [Collins 1973]; L-methionine + 2-oxoglutarate <=> 4-methylsulfanyl-2-oxobutanoate + L-glutamate (cytoplasmic isoenzyme) [Collins 1973]; L-phenylalanine + 2-oxoglutarate <=> phenylpyruvate + L-glutamate (cytoplasmic isoenzyme) [Collins 1973]; L-tyrosine + 2-oxoglutarate <=> p-hydroxyphenylpyruvate + L-glutamate (cytoplasmic isoenzyme) [Collins 1973]; L-valine + 2-oxoglutarate <=> 3-methyl-2-oxobutanoate + L-glutamate (mitochondrial enzyme) [Collins 1973]; purified mitochondrial enzyme is not active with L-phenylalanine [Collins 1973]
Specific activity in Neurospora crassa: 25 µmol/min/mg (cytoplasmic enzyme) [Collins 1973]; 48.8 µmol/min/mg (mitochondrial enzyme) [Collins 1973]
Localisation in Neurospora crassa: cytosol [Collins 1973]; mitochondrion (inner membrane-matrix) [Collins 1973]
Molecular weight in Neurospora crassa: 67500 Da (mitochondrial isoenzyme, gel filtration) [Collins 1973]; 88000 Da (cytoplasmic isoenzyme, gel filtration) [Collins 1973]
pH optimum in Neurospora crassa: 8.5 (cytoplasmic enzyme) [Collins 1973]; 8.8 (mitochondrial enzyme) [Collins 1973]
Purification in Neurospora crassa: partially [Collins 1973]

Protein in Mus musculus: studied in [Castellano 2007]; Bcat2 (O35855) [Bertrand 2015]
Substrates and products in Mus musculus: L-leucine + 2-oxoglutarate -> 4-methyl-2-oxopentanoate + L-glutamate [Castellano 2007]; L-valine + 2-oxoglutarate -> 3-methyl-2-oxobutanoate + L-glutamate [Castellano 2007]
Cofactors in Mus musculus: pyridoxal 5'-phosphate [Castellano 2007]
Inhibitors (-) in Mus musculus: 2-((4-chloro-2,6-difluorobenzyl)amino)-7-oxo-5-propyl-4,7-dihydropyrazolo[1,5-a]-pyrimidine-3-carbonitrile (oral administration of the compound significantly raises the circulating levels of the branched-chain amino acids leucine, isoleucine, and valine. Compound demonstrates a good dose response, with leucine increasing from 473 microM (basal level) to 1.2 mM in 100 mg/kg treated mice) [Bertrand 2015]
Localisation in Mus musculus: cytosol [Castellano 2007]; mitochondrion [Bertrand 2015]
Source tissue in Mus musculus: brain [Castellano 2007]; cerebellum [Castellano 2007]; cerebral cortex [Castellano 2007]; hippocampus [Castellano 2007]; precerebellar system [Castellano 2007]; raphe nucleus [Castellano 2007]; thalamus [Castellano 2007]; ventral midbrain [Castellano 2007]
Names used in Mus musculus: BcaT [Castellano 2007]; branched-chain aminotransferase [Castellano 2007]; Bcat2 [Bertrand 2015]; BCATm [Bertrand 2015]

Protein in Methanococcus vannielii: ilvE (A6UP94) [Bezsudnova 2018]
Natural substrates and products in Methanococcus vannielii: L-leucine + 2-oxoglutarate <=> 4-methyl-2-oxopentanoate + L-glutamate [Bezsudnova 2018]
Substrates and products in Methanococcus vannielii: (R)-1-phenylethylamine + 2-oxoglutarate <=> acetophenone + L-glutamate [Bezsudnova 2018]; (R)-1-phenylethylamine + pyruvate <=> acetophenone + L-alanine ((R)-PEA) [Bezsudnova 2018]; substrate specificity, overview. The enzyme is active with (S)-amine substrates, but also with (R)-amines to a lower extent. No activity with beta-Ala and D-Ala. The enzyme is active towards (R)-PEA and not active towards (S)-PEA. Reaction mechanisms [Bezsudnova 2018]
Cofactors in Methanococcus vannielii: pyridoxal 5'-phosphate (PLP) [Bezsudnova 2018]
Specific activity in Methanococcus vannielii: 0.007 µmol/min/mg (purified recombinant enzyme, pH 8.0, 50°C, substrates (R)-1-phenylethylamine and pyruvate) [Bezsudnova 2018]; 0.035 µmol/min/mg (purified recombinant enzyme, pH 9.0, 50°C, substrates (R)-1-phenylethylamine and 2-oxoglutarate) [Bezsudnova 2018]; 3 µmol/min/mg (purified recombinant enzyme, pH 8.0, 50°C, substrates L-leucine and 2-oxoglutarate) [Bezsudnova 2018]
Function in Methanococcus vannielii: evolution (the enzyme belongs to the PLP fold type IV transaminases) [Bezsudnova 2018]
pH optimum in Methanococcus vannielii: 8 ((S)-transamination with L-leucine) [Bezsudnova 2018]; 9 ((R)-transamination with (R)-phenylethylamine) [Bezsudnova 2018]
Temperature optimum in Methanococcus vannielii: 50 °C [Bezsudnova 2018]
Cloning in Methanococcus vannielii: gene ilvE, recombinant expression of codon-optimized gene encoding the His6-tagged enzyme with TEV proteae cleavage site in Escherichia coli strain BL21(DE3)pLys [Bezsudnova 2018]
Purification in Methanococcus vannielii: recombinant His6-tagged enzyme from Escherichia coli strain BL21(DE3)pLys by nickel affinity chromatography, tag cleavage by TEV protease, and gel filtration, to homogeneity [Bezsudnova 2018]
Names used in Methanococcus vannielii: BcaT [Bezsudnova 2018]; branched-chain amino acid aminotransferase [Bezsudnova 2018]; IlvE [Bezsudnova 2018]; Mevan_0408 [Bezsudnova 2018]

Protein in Thermomicrobium roseum: ilvE (B9L0B7) [Bezsudnova 2018]
Natural substrates and products in Thermomicrobium roseum: L-leucine + 2-oxoglutarate <=> 4-methyl-2-oxopentanoate + L-glutamate [Bezsudnova 2018]
Substrates and products in Thermomicrobium roseum: (R)-1-phenylethylamine + 2-oxoglutarate <=> acetophenone + L-glutamate [Bezsudnova 2018]; (R)-1-phenylethylamine + pyruvate <=> acetophenone + L-alanine ((R)-PEA) [Bezsudnova 2018]; substrate specificity, overview. The enzyme is active with (S)-amine substrates, but also with (R)-amines to a lower extent. No activity with beta-Ala and D-Ala. The enzyme is active towards (R)-PEA and not active towards (S)-PEA. Reaction mechanisms [Bezsudnova 2018]
Cofactors in Thermomicrobium roseum: pyridoxal 5'-phosphate (PLP) [Bezsudnova 2018]
Specific activity in Thermomicrobium roseum: 0.033 µmol/min/mg (purified recombinant enzyme, pH 8.0, 50°C, substrates (R)-1-phenylethylamine and pyruvate) [Bezsudnova 2018]; 0.15 µmol/min/mg (purified recombinant enzyme, pH 9.0, 50°C, substrates (R)-1-phenylethylamine and 2-oxoglutarate) [Bezsudnova 2018]; 37 µmol/min/mg (purified recombinant enzyme, pH 8.0, 40°C, substrates L-leucine and 2-oxoglutarate) [Bezsudnova 2018]
Function in Thermomicrobium roseum: evolution (the enzyme belongs to the PLP fold type IV transaminases) [Bezsudnova 2018]
pH optimum in Thermomicrobium roseum: 8 ((S)-transamination with L-leucine) [Bezsudnova 2018]; 9 ((R)-transamination with (R)-phenylethylamine) [Bezsudnova 2018]
Temperature optimum in Thermomicrobium roseum: 40 °C [Bezsudnova 2018]
Cloning in Thermomicrobium roseum: gene ilvE, recombinant expression of codon-optimized gene encoding the His6-tagged enzyme with TEV proteae cleavage site in Escherichia coli strain BL21(DE3)pLys [Bezsudnova 2018]
Purification in Thermomicrobium roseum: recombinant His6-tagged enzyme from Escherichia coli strain BL21(DE3)pLys by nickel affinity chromatography, tag cleavage by TEV protease, and gel filtration, to homogeneity [Bezsudnova 2018]
Names used in Thermomicrobium roseum: BcaT [Bezsudnova 2018]; branched-chain amino acid aminotransferase [Bezsudnova 2018]; IlvE [Bezsudnova 2018]; trd_1610 [Bezsudnova 2018]

Protein in [Brevibacterium] flavum: No.2247, ATCC 14067 [Shiio 1982]
Natural substrates and products in [Brevibacterium] flavum: L-valine + 2-oxoglutarate <=> 3-methyl-2-oxobutanoate + L-glutamate [Shiio 1982]
Substrates and products in [Brevibacterium] flavum: L-leucine + 2-oxo-isohexanoate <=> 2-oxoisohexanoate + L-leucine [Shiio 1982]; L-leucine + 2-oxoisohexanoate <=> 2-oxoisohexanoate + L-leucine [Shiio 1982]; L-leucine + DL-2-oxo-3-methylpentanoate <=> 2-oxoisohexanoate + L-isoleucine [Shiio 1982]; L-leucine + p-hydroxyphenylpyruvate <=> 2-oxoisohexanoate + L-tyrosine [Shiio 1982]; L-leucine + phenylpyruvate <=> 2-oxoisohexanoate + L-phenylalanine [Shiio 1982]; L-leucine + prephenate <=> 2-oxoisohexanoate + 1-(2-amino-2-carboxyethyl)-4-hydroxycyclohexa-2,5-diene-1-carboxylic acid [Shiio 1982]; L-phenylalanine + 2-oxoglutarate <=> phenylpyruvate + L-glutamate [Shiio 1982]
Inhibitors (-) in [Brevibacterium] flavum: phenylpyruvate (shows substrate inhibition at 4 mM) [Shiio 1982]
KM in [Brevibacterium] flavum: 0.21 mM for DL-2-oxo-3-methylpentanoate (pH 7.5, 25°C) [Shiio 1982]; 0.34 mM for 2-oxoisopentanoate (pH 7.5, 25°C) [Shiio 1982]; 0.37 mM for 2-Oxoisohexanoate (pH 7.5, 25°C) [Shiio 1982]; 1.2 mM for phenylpyruvate (pH 7.5, 25°C) [Shiio 1982]; 1.4 mM for prephenate (pH 7.5, 25°C) [Shiio 1982]; 24 mM for L-glutamate (pH 7.5, 25°C) [Shiio 1982]
Purification in [Brevibacterium] flavum: partially [Shiio 1982]
Names used in [Brevibacterium] flavum: TA-B [Shiio 1982]

Protein in Mycobacterium tuberculosis H37Rv: ilvE (P9WQ75) [Tremblay 2009, Amorim Franco 2017, Bezsudnova 2017, Amorim Franco 2016]
Natural substrates and products in Mycobacterium tuberculosis H37Rv: L-isoleucine + 2-oxoglutarate <=> 3-methyl-2-oxopentanoate + L-glutamate [Amorim Franco 2017, Amorim Franco 2016]; L-leucine + 2-oxoglutarate <=> 4-methyl-2-oxopentanoate + L-glutamate [Amorim Franco 2017, Amorim Franco 2016]; L-valine + 2-oxoglutarate <=> 3-methyl-2-oxobutanoate + L-glutamate [Amorim Franco 2017]
Substrates and products in Mycobacterium tuberculosis H37Rv: L-glutamate + 4-methylthio-2-oxo-butanoate -> 2-oxoglutarate + L-methionine [Venos 2004]; L-isoleucine + 2-oxoglutarate -> 3-methyl-2-oxopentanoate + L-glutamate [Venos 2004]; L-isoleucine + 4-methylthio-2-oxo-butanoate -> 3-methyl-2-oxopentanoate + L-methionine [Venos 2004]; L-leucine + 4-methylthio-2-oxo-butanoate -> 4-methyl-2-oxopentanoate + L-methionine [Venos 2004]; L-phenylalanine + 4-methylthio-2-oxo-butanoate -> phenylpyruvate + L-methionine [Venos 2004]; MtIlvE is an L-amino acid aminotransferase [Amorim Franco 2017]; 3-methyl-2-oxobutanoate + L-glutamate <=> L-valine + 2-oxoglutarate [Bezsudnova 2017]; L-isoleucine + 2-oxoglutarate <=> 3-methyl-2-oxopentanoate + L-glutamate (high activity) [Bezsudnova 2017]; L-leucine + 2-oxoglutarate <=> 4-methyl-2-oxopentanoate + L-glutamate [Bezsudnova 2017]; L-valine + 2-oxoglutarate <=> 3-methyl-2-oxobutanoate + L-glutamate [Bezsudnova 2017]; the substrate preference of 2-oxoacids is 3-methyl-2-oxovalerate > 4-methyl-2-oxovalerate > 2-oxoisovalerate >> beta-phenylpyruvate > 4-methylthio-2-oxobutyrate, and for amino acids it is L-Ile = L-Leu = L-Val > L-Phe [Bezsudnova 2017]; L-glutamate + 2-oxoglutarate <=> 2-oxoglutarate + L-glutamate [Amorim Franco 2016]; L-phenylalanine + 2-oxoglutarate <=> phenylpyruvate + L-glutamate [Amorim Franco 2016]; a broad substrate specificity is displayed by MtIlvE. But the enzyme is extremely specific for L-glutamate as the amino donor in the direction of branched-chain amino acid synthesis, and L-aspartate has no activity with the enzyme. 2-Oxo-phenylpyruvate is a 20fold poorer substrate, as is 2-oxo-3-methylthiobutyrate, which exhibits a very high Km value but a very robust V value, equivalent to those of the best branched-chain 2-oxo acid substrates [Amorim Franco 2016]

Protein in Bacillus thuringiensis: ilvE (A0A1B1L2T7) (serovar berliner ATCC 10792) [Kim 2018]
Substrates and products in Bacillus thuringiensis: (R)-alpha-methylbenzylamine + 2-oxoglutarate <=> acetophenone + D-glutamate (very low activity, reaction of (R)-selective omega-aminotransferase, EC 2.6.1.) [Kim 2018]; (R)-alpha-methylbenzylamine + pyruvate <=> acetophenone + D-alanine (the enzyme prefers pyruvate as the amino acceptor, reaction of (R)-selective omega-aminotransferase, EC 2.6.1.) [Kim 2018]; L-leucine + 2-oxoglutarate <=> 4-methyl-2-oxopentanoate + L-glutamate [Kim 2018]; besides R-omegaAT activity, the enzyme R-omegaAT_Bthu also possesses BCAT (EC 2.6.1.42) activity. The enzyme shows no activity with (S)-alpha-methylbenzylamine. Enzyme R-omegaAT_Bthu shows low R-omegaAT activity. The enzyme does not show any D-alanine aminotransferase (DAT, EC 2.6.1.21) activity [Kim 2018]
Cofactors in Bacillus thuringiensis: pyridoxal 5'-phosphate (PLP, dependent on) [Kim 2018]
Specific activity in Bacillus thuringiensis: 0.000087 µmol/min/mg (purified recombinant enzyme, pH 7.0, temperature not specified in the publication, substrates (R)-alpha-methylbenzylamine and 2-oxoglutarate) [Kim 2018]; 0.00022 µmol/min/mg (purified recombinant enzyme, pH 7.0, temperature not specified in the publication, substrates (R)-alpha-methylbenzylamine and pyruvate) [Kim 2018]; 0.0015 µmol/min/mg (purified recombinant enzyme, pH 7.0, temperature not specified in the publication, substrates L-leucine and 2-oxoglutarate) [Kim 2018]
Function in Bacillus thuringiensis: evolution (the enzyme belongs to the PLP fold type IV transaminases. PLP fold type IV transaminases include branched-chain amino acid transaminases (BCATs), D-amino acid transaminases, and (R)-amine:pyruvate transaminases. It is generally accepted that R-omegaATs are variants of aminotransferase group III. Library screening, phylogenetic analysis. R-omegaAT enzyme secondary structure and structural motifs comparisons, overview. V238I variation is observed among residues in PLP binding site. Val62 and Thr274 are changed to glycine in Bacillus cellulosilyticus R-omegaAT_Bcel and Bacillus thuringiensis R-omegaAT_Bthu among residues in the small binding pocket. H55Y, Y60F, F115Y, E117R, and W184Y variations and deletion of R128 are observed among residues in the large binding pocket. Noticeable variation include the deletion of Arg128 and variation of V62G and T274G) [Kim 2018]
pH optimum in Bacillus thuringiensis: 7 (assay at) [Kim 2018]
Cloning in Bacillus thuringiensis: gene ilvE1, DNA and amino acid sequence determination and analysis, sequence comparisons and phylogenetic analysis, recombinant expression of His-tagged enzyme in Escherichia coli strain BL21(DE3) [Kim 2018]
Purification in Bacillus thuringiensis: recombinant His-tagged enzyme from Escherichia coli strain BL21(DE3) by nickel affinity chromatography, dialysis, and ultrafiltration [Kim 2018]
Names used in Bacillus thuringiensis: (R)-selective omega-aminotransferase [Kim 2018]; ilvE1 [Kim 2018]; see also EC 2.6.1. [Kim 2018]; R-omegaAT [Kim 2018]; R-omegaAT_Bthu [Kim 2018]

Protein in Evansella cellulosilytica: ilvE (E6TUA8) [Kim 2018]
Substrates and products in Evansella cellulosilytica: (R)-alpha-methylbenzylamine + 2-oxoglutarate <=> acetophenone + D-glutamate (very low activity, reaction of (R)-selective omega-aminotransferase, EC 2.6.1.) [Kim 2018]; (R)-alpha-methylbenzylamine + pyruvate <=> acetophenone + D-alanine (the enzyme prefers pyruvate as the amino acceptor with (R)-alpha-methylbenzylamine, reaction of (R)-selective omega-aminotransferase, EC 2.6.1.) [Kim 2018]; L-leucine + 2-oxoglutarate <=> 4-methyl-2-oxopentanoate + L-glutamate [Kim 2018]; besides R-omegaAT activity, the enzyme R-omegaAT_Bcel also possesses BCAT (EC 2.6.1.42) activity. The enzyme shows no activity with (S)-alpha-methylbenzylamine. Enzyme R-omegaAT_Bcel shows low R-omegaAT activity. The enzyme does not show any D-alanine aminotransferase (DAT, EC 2.6.1.21) activity [Kim 2018]
Cofactors in Evansella cellulosilytica: pyridoxal 5'-phosphate (PLP, dependent on) [Kim 2018]
Specific activity in Evansella cellulosilytica: 0.00027 µmol/min/mg (purified recombinant enzyme, pH 7.0, temperature not specified in the publication, substrates (R)-alpha-methylbenzylamine and 2-oxoglutarate) [Kim 2018]; 0.00042 µmol/min/mg (purified recombinant enzyme, pH 7.0, temperature not specified in the publication, substrates (R)-alpha-methylbenzylamine and pyruvate) [Kim 2018]; 0.0014 µmol/min/mg (purified recombinant enzyme, pH 7.0, temperature not specified in the publication, substrates L-leucine and 2-oxoglutarate) [Kim 2018]
Function in Evansella cellulosilytica: evolution (the enzyme belongs to the PLP fold type IV transaminases. PLP fold type IV transaminases include branched-chain amino acid transaminases (BCATs), D-amino acid transaminases, and (R)-amine:pyruvate transaminases. It is generally accepted that R-omegaATs are variants of aminotransferase group III. Library screening, phylogenetic analysis. R-omegaAT enzyme secondary structure and structural motifs comparisons, overview. V238I variation is observed among residues in PLP binding site. Val62 and Thr274 are changed to glycine in Bacillus cellulosilyticus R-omegaAT_Bcel and Bacillus thuringiensis R-omegaAT_Bthu among residues in the small binding pocket. H55Y, Y60F, F115Y, E117R, and W184Y variations and deletion of R128 are observed among residues in the large binding pocket. Noticeable variation include the deletion of Arg128 and variation of V62G and T274G) [Kim 2018]
pH optimum in Evansella cellulosilytica: 7 (assay at) [Kim 2018]
Cloning in Evansella cellulosilytica: gene ilvE, DNA and amino acid sequence determination and analysis, sequence comparisons and phylogenetic analysis, recombinant expression of His-tagged enzyme in Escherichia coli strain BL21(DE3) [Kim 2018]
Purification in Evansella cellulosilytica: recombinant His-tagged enzyme from Escherichia coli strain BL21(DE3) by nickel affinity chromatography, dialysis, and ultrafiltration [Kim 2018]
Names used in Evansella cellulosilytica: (R)-selective omega-aminotransferase [Kim 2018]; IlvE [Kim 2018]; see also EC 2.6.1. [Kim 2018]; R-omegaAT [Kim 2018]; R-omegaAT_Bcel [Kim 2018]

Protein in Staphylococcus carnosus: strains BioCarna Ferment S1, PSM213, PSM215 [Madsen 2002]; studied in [Beck 2005, Freiding 2012]
Natural substrates and products in Staphylococcus carnosus: L-isoleucine + 2-oxoglutarate <=> 3-methyl-2-oxopentanoate + L-glutamate [Madsen 2002]; L-valine + 2-oxoglutarate <=> 3-methyl-2-oxobutanoate + L-glutamate [Madsen 2002]
Substrates and products in Staphylococcus carnosus: L-leucine + 2-oxoglutarate <=> 4-methyl-2-oxopentanoate + L-glutamate [Madsen 2002]; L-methionine + 2-oxoglutarate <=> 4-methylsulfanyl-2-oxobutanoate + L-glutamate [Madsen 2002]; L-isoleucine + 2-oxoglutarate <=> 3-methyl-2-oxopentanoic acid + L-glutamate [Freiding 2012]; L-leucine + 2-oxoglutarate <=> 4-methyl-2-oxopentanoic acid + L-glutamate [Freiding 2012]; L-valine + 2-oxoglutarate <=> 3-methyl-2-oxobutanoic acid + L-glutamate [Freiding 2012]
Cofactors in Staphylococcus carnosus: pyridoxal 5'-phosphate [Madsen 2002]
Variants in Staphylococcus carnosus: mutant deficient in enzymic activity, requires 2-methylbutanoate or 2-methylpropanoate for growth in defined medium. Mutant shows extensive alterations in the fatty acid composition in the cell membrane. Mutant is still able to produce 3-methlybutanoate and 2-methylpropanoate when cultivated in rich medium [Beck 2005]
Cloning in Staphylococcus carnosus: ilvE gene cloned using degenerate oligonucleotides and PCR [Madsen 2002]; expressed in Lactobacillus sakei TMW1.1322 [Freiding 2012]
Application in Staphylococcus carnosus: nutrition (used in the meat industry) [Madsen 2002]
Names used in Staphylococcus carnosus: IlvE [Beck 2005]; branched chain aminotransferase IlvE [Freiding 2012]; IlvE aminotransferase [Freiding 2012]

Protein in Thermoproteus uzoniensis 768-20: ilvE (F2L0W0) [Boyko 2016, Bezsudnova 2016, Bezsudnova 2017]
Natural substrates and products in Thermoproteus uzoniensis 768-20: L-isoleucine + 2-oxobutyrate <=> 3-methyl-2-oxopentanoate + 2-aminobutyrate [Bezsudnova 2016]
Substrates and products in Thermoproteus uzoniensis 768-20: (R)-alpha-methylbenzylamine + pyruvate -> alpha-methylbenzaldehyde + L-alanine (small but significant activity, the (S)-enantiomer is not a substrate) [Boyko 2016]; L-alanine + 4-methyl-2-oxopentanoate -> pyruvate + L-leucine (no substrate: D-alanine) [Boyko 2016]; L-isoleucine + pyruvate -> 2-oxoisohexanoate + L-alanine [Boyko 2016]; L-leucine + pyruvate -> 4-methyl-2-oxopentanoate + L-alanine [Boyko 2016]; L-valine + pyruvate -> 3-methyl-2-oxobutanoate + L-alanine [Boyko 2016]; 4-methyl-2-oxopentanoate + L-alanine <=> L-leucine + pyruvate [Bezsudnova 2016]; L-leucine + pyruvate <=> 4-methyl-2-oxopentanoate + L-alanine [Bezsudnova 2016]; L-methionine + 2-oxobutyrate <=> 4-methylsulfanyl-2-oxobutanoate + 2-aminobutyrate [Bezsudnova 2016]; enzyme TUZN1299 is highly active toward branched-chain amino acids (BCAAs), positively charged amino acids, L-methionine, L-threonine, L-homoserine, L-glutamine, as well as toward 2-oxobutyrate and keto analogues of BCAAs, whereas L-glutamate and 2-oxoglutarate are not converted in the overall reaction. The enzyme shows the highest specificity to BCAAs and their keto analogues. Glu188 forms a novel binding site for positively charged and polar side-chains of amino acids. Lack of accommodation for 2-oxoglutarate and L-glutamate is due to the unique orientation and chemical properties of residues 102-106 in the loop forming the A-pocket, molecular modelling and molecular mechanism, overview. The productive binding of 2-oxooglutarate and L-glutamate (both featuring negatively charged side-chains) in the active site of PMP-enzyme and PLP-enzyme models, respectively, is not observed [Bezsudnova 2016]; L-alanine + 2-oxoglutarate <=> pyruvate + L-glutamate [Bezsudnova 2017]; L-leucine + 2-oxoglutarate <=> 4-methyl-2-oxopentanoate + L-glutamate [Bezsudnova 2017]; L-methionine + 2-oxoglutarate <=> 4-methylsulfanyl-2-oxobutanoate + L-glutamate [Bezsudnova 2017]; L-phenylalanine + 2-oxoglutarate <=> phenylpyruvate + L-glutamate [Bezsudnova 2017]; the substrate preference of 2-oxoacids is 2-oxobutyrate > 4-methyl-2-oxovalerate = 3-methyl-2-oxovalerate = pyruvate, and for amino acids it is L-Met > L-ornithine > L-Thr > L-Val > L-norVal > L-His > L-Ile = L-Leu = L-norLeu > L-Phe > L-Ala > L-Lys [Bezsudnova 2017]

References:
[Collins 1973] Collins, M.; Wagner, R.P. Branded chain amino acid aminotransferases of Neurospora crassa (1973), Arch. Biochem. Biophys., 155, 184-193.
[Shiio 1982] Shiio, I.; Mori, M.; Ozaki, H. Amino acid aminotransferase in an amino acid-producing bacterium, Brevibacterium flavum (1982), Agric. Biol. Chem., 46, 2967-2977.
[Faure 1999] Faure, M.; Glomot, F.; Bledsoe, R.; Hutson, S.; Papet, I. Purification and cloning of the mitochondrial branched-chain amino acid aminotransferase from sheep placenta (1999), Eur. J. Biochem., 259, 104-111.
[Bonfils 2000] Bonfils, J.; Faure, M.; Gibrat, J.F.; Glomot, F.; Papet, I. Sheep cytosolic branched-chain amino acid aminotransferase: cDNA cloning, primary structure and molecular modelling and its unique expression in muscles (2000), Biochim. Biophys. Acta, 1494, 129-136.
[Faure 2001] Faure, M.; Glomot, F.; Papet, I. Branched-chain amino acid aminotransferase activity decreases during development in skeletal muscles of sheep (2001), J. Nutr., 131, 1528-1534.
[Madsen 2002] Madsen, S.M.; Beck, H.C.; Ravn, P.; Vrang, A.; Hansen, A.M.; Israelsen, H. Cloning and inactivation of a branched-chain-amino-acid aminotransferase gene from Staphylococcus carnosus and characterization of the enzyme (2002), Appl. Environ. Microbiol., 68, 4007-4014.
[Venos 2004] Venos, E.S.; Knodel, M.H.; Radford, C.L.; Berger, B.J. Branched-chain amino acid aminotransferase and methionine formation in Mycobacterium tuberculosis (2004), BMC Microbiol., 4, 39.
[Beck 2005] Beck, H.C. Branched-chain fatty acid biosynthesis in a branched-chain amino acid aminotransferase mutant of Staphylococcus carnosus (2005), FEMS Microbiol. Lett., 243, 37-44.
[Castellano 2007] Castellano, S.; Casarosa, S.; Sweatt, A.J.; Hutson, S.M.; Bozzi, Y. Expression of cytosolic branched chain aminotransferase (BCATc) mRNA in the developing mouse brain (2007), Gene Expr. Patterns, 7, 485-490.
[Tremblay 2009] Tremblay, L.W.; Blanchard, J.S. The 1.9 A structure of the branched-chain amino-acid transaminase (IlvE) from Mycobacterium tuberculosis (2009), Acta Crystallogr. Sect. F, 65, 1071-1077.
[Ruan 2012] Ruan, J.; Hu, J.; Yin, A.; Wu, W.; Cong, X.; Feng, X.; Li, S. Structure of the branched-chain aminotransferase from Streptococcus mutans (2012), Acta Crystallogr. Sect. D, 68, 996-1002.
[Freiding 2012] Freiding, S.; Ehrmann, M.A.; Vogel, R.F. Comparison of different IlvE aminotransferases in Lactobacillus sakei and investigation of their contribution to aroma formation from branched chain amino acids (2012), Food Microbiol., 29, 205-214.
[Santiago 2012] Santiago, B.; MacGilvray, M.; Faustoferri, R.C.; Quivey, R.G. The branched-chain amino acid aminotransferase encoded by ilvE is involved in acid tolerance in Streptococcus mutans (2012), J. Bacteriol., 194, 2010-2019.
[Boyko 2016] Boyko, K.M.; Stekhanova, T.N.; Nikolaeva, A.Y.; Mardanov, A.V.; Rakitin, A.L.; Ravin, N.V.; Bezsudnova, E.Y.; Popov, V.O. First structure of archaeal branched-chain amino acid aminotransferase from Thermoproteus uzoniensis specific for L-amino acids and R-amines (2016), Extremophiles, 20, 215-225.
[Bertrand 2015] Bertrand, S.M.; Ancellin, N.; Beaufils, B.; Bingham, R.P.; Borthwick, J.A.; Boullay, A.B.; Boursier, E.; Carter, P.S.; Chung, C.W.; Churcher, I.; Dodic, N.; Fouchet, M.H.; Fournier, C.; Francis, P.L.; Gummer, L.A.; Herry, K.; Hobbs, A.; Hobbs, C.I.; Homes, P.; Jamieson, C.; Nicodeme, E.; Pickett, S.D.; Reid, I. The discovery of in vivo active mitochondrial branched-chain aminotransferase (BCATm) inhibitors by hybridizing fragment and HTS hits (2015), J. Med. Chem., 58, 7140-7163.
[Amorim Franco 2017] Amorim Franco, T.M.; Favrot, L.; Vergnolle, O.; Blanchard, J.S. Mechanism-based inhibition of the Mycobacterium tuberculosis branched-chain aminotransferase by D- and L-cycloserine (2017), ACS Chem. Biol., 12, 1235-1244 .
[Bezsudnova 2016] Bezsudnova, E.Y.; Stekhanova, T.N.; Suplatov, D.A.; Mardanov, A.V.; Ravin, N.V.; Popov, V.O. Experimental and computational studies on the unusual substrate specificity of branched-chain amino acid aminotransferase from Thermoproteus uzoniensis (2016), Arch. Biochem. Biophys., 607, 27-36 .
[Bezsudnova 2017] Bezsudnova, E.Y.; Boyko, K.M.; Popov, V.O. Properties of bacterial and archaeal branched-chain amino acid aminotransferases (2017), Biochemistry (Moscow), 82, 1572-1591 .
[Amorim Franco 2016] Amorim Franco, T.M.; Hegde, S.; Blanchard, J.S. Chemical mechanism of the branched-chain aminotransferase IlvE from Mycobacterium tuberculosis (2016), Biochemistry, 55, 6295-6303 .
[Kim 2018] Kim, E.M.; Park, J.H.; Kim, B.G.; Seo, J.H. Identification of (R)-selective omega-aminotransferases by exploring evolutionary sequence space (2018), Enzyme Microb. Technol., 110, 46-52 .
[Bezsudnova 2018] Bezsudnova, E.Y.; Dibrova, D.V.; Nikolaeva, A.Y.; Rakitina, T.V.; Popov, V.O. Identification of branched-chain amino acid aminotransferases active towards (R)-(+)-1-phenylethylamine among PLP fold type IV transaminases (2018), J. Biotechnol., 271, 26-28 .